Pathway figure: LLPS regulates immune cell alterations during adaptive immunity
Paper: Liquid‒liquid phase separation: a potentially fundamental mechanism of sepsis. Huiyi Chen, et al. Cell Death Discov. 2025;11(NA). PMC12234736, F5
Text mining of the figure suggests these Homo sapiens genes: BCR, GRB2, LAT

Caption: SLP65 drives tripartite LLPS, forms droplets with CIN85 and SUVs, and activates BCR signalling pathways. Tripartite LLPS requires the interaction between the CIN85 SH3 domain and SLP65 proline-rich motifs and the preference of the lipid-binding domain for high-membrane-curvature SUVs. LAT phosphorylation drives LLPS and forms macromolecule condensates with Grb2 and SOS to trigger TCR signalling pathways. This figure was created with BioRender.com
